One subsystem of OptFlux repository model iFap484, a genome-scale metabolic model of Faecalibacterium prausnitzii: 1 reaction.

reaction | equation | compartment | EC | gene rule | PMID
Biomass | 40 ATP_C10H16N5O13P3 [cytosol] + 40 H2O_H2O [cytosol] + 0.011843 Ammonium_H3N [cytosol] + 0.1537 L-Methionine_C5H11NO2S [cytosol] + 0.4232 L-Valine_C5H11NO2 [cytosol] + 0.2905 L-Isoleucine_C6H13NO2 [cytosol] + 0.404 L-Leucine_C6H13NO2 [cytosol] + 0.2537 L-Threonine_C4H9NO3 [cytosol] + 0.2211 L-Proline_C5H9NO2 [cytosol] + 0.5137 L-Alanine_C3H7NO2 [cytosol] + 0.2158 L-Serine_C3H7NO3 [cytosol] + 0.2411 L-Asparagine_C4H8N2O3 [cytosol] + 0.09158 L-Cysteine_C3H7NO2S [cytosol] + 0.6126 Glycine_C2H5NO2 [cytosol] + 0.001831 NAD+_C21H27N7O14P2 [cytosol] + 0.000447 NADP+_C21H28N7O17P3 [cytosol] + 0.2411 L-Aspartate_C4H7NO4 [cytosol] + 0.2632 L-Glutamate_C5H9NO4 [cytosol] + 0.2632 L-Glutamine_C5H10N2O3 [cytosol] + 0.2958 L-Arginine_C6H14N4O2 [cytosol] + 0.3432 L-Lysine_C6H14N2O2 [cytosol] + 0.1759 L-Phenylalanine_C9H11NO2 [cytosol] + 0.1379 L-Tyrosine_C9H11NO3 [cytosol] + 0.000223 10-Formyltetrahydrofolate_C20H23N7O7 [cytosol] + 0.1441 UTP_C9H15N2O15P3 [cytosol] + 0.1335 CTP_C9H16N3O14P3 [cytosol] + 0.02702 dCTP_C9H16N3O13P3 [cytosol] + 0.000223 5,10-Methylenetetrahydrofolate_C20H23N7O6 [cytosol] + 0.2151 GTP_C10H16N5O14P3 [cytosol] + 0.02702 dGTP_C10H16N5O13P3 [cytosol] + 0.02617 dATP_C10H16N5O12P3 [cytosol] + 0.124 Crosslinked peptideglycan_C203H318N28O87P2 [cytosol] + 0.02617 dTTP_C10H17N2O14P3 [cytosol] + 0.09474 L-Histidine_C6H9N3O2 [cytosol] + 0.05684 L-Tryptophan_C11H12N2O2 [cytosol] + 0.1294 capsular polysaccharide linkage unit, LPL specific_C30H59O32P1 [cytosol] => Biomass [boundary] + 40 ADP_C10H15N5O10P2 [cytosol] + 40 H+ [cytosol] + 40 Phosphate_H3O4P [cytosol] + 0.7739 Diphosphate_H4O7P2 [cytosol] | several | - | - | -

Subsystem: Biomass